Curated chemical-gene interactions, Comparative Toxicogenomics Database
Organism: Homo sapiens

The compound results in increased expression of mRNA:
- BAX, CCL2, IL1B, NOX4, TNF (PMID 38230784)

The compound results in increased expression of protein:
- FIS1, IL6 (PMID 38230784)

The compound results in decreased expression of protein:
- MCL1 (PMID 38230784)

Interactions in context:
- [Lisinopril affects the metabolism of AGT protein] which results in decreased abundance of the compound (PMID 27649628)
- [[Lisinopril co-treated with chymostatin] affects the metabolism of AGT protein] which results in decreased abundance of the compound (PMID 27649628)
- naoxintong inhibits the reaction [the compound results in increased expression of BAX mRNA] (PMID 38230784)
- naoxintong inhibits the reaction [the compound results in increased expression of CCL2 mRNA] (PMID 38230784)
- naoxintong inhibits the reaction [the compound results in increased expression of FIS1 protein] (PMID 38230784)
- naoxintong inhibits the reaction [the compound results in increased expression of IL1B mRNA] (PMID 38230784)
- naoxintong inhibits the reaction [the compound results in increased expression of IL6 protein] (PMID 38230784)
- naoxintong inhibits the reaction [the compound results in decreased expression of MCL1 protein] (PMID 38230784)
- naoxintong inhibits the reaction [the compound results in increased expression of NOX4 mRNA] (PMID 38230784)
- naoxintong inhibits the reaction [the compound results in increased expression of TNF mRNA] (PMID 38230784)

Compound: Angiotensin II (MeSH D000804)
